# ERK1, ERK2

Organism: Homo sapiens

## Reactions it takes part in
[Estrogen receptor:Estrogen:Proline-, glutamic acid- and leucine-rich protein 1 (PELP1):Proto-oncogene tyrosine-protein kinase Src] => ERK1, ERK2
Dual specificity mitogen-activated protein kinase kinase 2 => ERK1, ERK2
Dual specificity mitogen-activated protein kinase kinase => ERK1, ERK2
Dual specificity mitogen-activated protein kinase kinase 1 => ERK1, ERK2
ERK1, ERK2 => Early growth response protein 1

## Regulation
Dual specificity mitogen-activated protein kinase kinase 1 activates (+) ERK1, ERK2
Protein kinase C activates (+) ERK1, ERK2
ERK1, ERK2 activates (+) COX1 homodimer complex
Epidermal growth factor receptor activates (+) ERK1, ERK2
PAK Complex activates (+) ERK1, ERK2
ERK1, ERK2 activates (+) Transcription factor Sp1

## Subunits
Mitogen-activated protein kinase 3 (MAPK3, UniProt P27361), EC 2.7.11.24. Involved in both the initiation and regulation of meiosis, mitosis, and postmitotic functions in differentiated cells by phosphorylating a number of transcription factors such as ELK-1. Phosphorylates EIF4EBP1; required for initiation of translation. Phosphorylates microtubule-associated protein 2 (MAP2). Phosphorylates SPZ1. Phosphorylates heat shock factor protein 4 (HSF4)
Mitogen-activated protein kinase 1 (MAPK1, UniProt P28482), EC 2.7.11.24. Acts as a transcriptional repressor. Binds to a [GC]AAA[GC] consensus sequence. Repress the expression of interferon gamma-induced genes. Seems to bind to the promoter of CCL5, DMP1, IFIH1, IFITM1, IRF7, IRF9, LAMP3, OAS1, OAS2, OAS3 and STAT1. Transcriptional activity is independent of kinase activity